EEF1B2: innate immunity interactions
Curated in InnateDB. Organism: Homo sapiens.

ADRB2 interacts with EEF1B2 (physical association). coimmunoprecipitation, epithelial cell, embryonic kidney cell line, PMID 23798571; affinity chromatography technology, PMID 23798571
TPT1 interacts with EEF1B2 (physical association). anti bait coimmunoprecipitation, epithelial cell, cervical cancer cell line, PMID 14623968